L-tryptophan biosynthesis in Shewanella putrefaciens (strain CN-32 / ATCC BAA-453)

Class: Amino-acid biosynthesis

Sub-pathway: L-tryptophan from chorismate
Step 2 of 5: Anthranilate phosphoribosyltransferase, gene trpD (Sputcn32_2405), UniProt A4Y843, EC 2.4.2.18
  N-(5-phospho-beta-D-ribosyl)anthranilate + diphosphate = 5-phospho-alpha-D-ribose 1-diphosphate + anthranilate [RHEA:11768]
  Cofactors: Mg(2+)
  Function: Catalyzes the transfer of the phosphoribosyl group of 5-phosphorylribose-1-pyrophosphate (PRPP) to anthranilate to yield N-(5'-phosphoribosyl)-anthranilate (PRA).
  Evidence for the pathway: by sequence model
Step 5 of 5: Tryptophan synthase beta chain, gene trpB (Sputcn32_2407), UniProt A4Y845, EC 4.2.1.20
  (1S,2R)-1-C-(indol-3-yl)glycerol 3-phosphate + L-serine = D-glyceraldehyde 3-phosphate + L-tryptophan + H2O [RHEA:10532]
  Cofactors: pyridoxal 5'-phosphate
  Evidence for the pathway: by sequence model
